Organism: Homo sapiens

Regulation collected from pathway and interaction resources:
- MAP3K14 (Mitogen-activated protein kinase kinase kinase 14) acts on [this gene product] [PhosphoPoint, SPIKE; PMID 14743216, 17145710]
- Signalling regulators without a cited paper, each acts on [this gene product]: AURKB [PhosphoSite]
- AR (Androgen receptor) regulates transcription of [this gene product] [HTRIdb; PMID 20610535]
- Phosphorylation at Thr312 by AURKB [PhosphoSite]
- Binding partners, no direction known: CNBP [HINT, SPIKE; PMID 17353931, 33961781, 17145710]

Intercellular roles and location: intracellular

Target: RSL1D1
Identifier: O76021
Protein name: Ribosomal L1 domain-containing protein 1